# 3-Dehydroquinate
KEGG compound C00944
Also called: 3-Dehydroquinic acid; 5-Dehydroquinate; 5-Dehydroquinic acid

## Properties
* Formula: C7H10O6
* Exact mass: 190.0477
* Mol weight: 190.15

## Reactions
* Quinate + NAD+ <=> 3-Dehydroquinate + NADH + H+ (R01872, EC 1.1.1.24, 1.1.1.282)
* Quinate + PQQ <=> PQQH2 + 3-Dehydroquinate (R01873, EC 1.1.5.8)
* 2-Dehydro-3-deoxy-D-arabino-heptonate 7-phosphate <=> 3-Dehydroquinate + Orthophosphate (R03083, EC 4.2.3.4)
* 3-Dehydroquinate <=> 3-Dehydroshikimate + H2O (R03084, EC 4.2.1.10)
* Quinate + NADP+ <=> 3-Dehydroquinate + NADPH + H+ (R06846, EC 1.1.1.282)
* 2-Amino-3,7-dideoxy-D-threo-hept-6-ulosonic acid + H2O + NAD+ <=> 3-Dehydroquinate + Ammonia + NADH + H+ (R08569, EC 1.4.1.24)
* Quinate + Quinone <=> 3-Dehydroquinate + Hydroquinone (R09322, EC 1.1.5.8)

## Pathways
* Phenylalanine, tyrosine and tryptophan biosynthesis (map00400)
* Metabolic pathways (map01100)
* Biosynthesis of secondary metabolites (map01110)
* Biosynthesis of amino acids (map01230)

## Modules
* Shikimate pathway, phosphoenolpyruvate + erythrose-4P => chorismate (M00022)

## Comment
* formerly called "5-Dehydroquinate" on old nomenclature system of numbering

## Cross-references
* PubChem: 4196
* KNApSAcK: C00019664
* PDB-CCD: DQA[PDBj]
* NIKKAJI: J93.942K
